GTO1 (SGD:S000003386)
Organism: Saccharomyces cerevisiae S288C
Type: Gene Ontology causal activity model

Annotated activities:
- GTO1 has glutathione transferase activity [sequence similarity: PMID 16709151]
- GTO1 acts in glutathione metabolic process [sequence similarity: PMID 16709151]
Other statements:
- GTO1 (located in peroxisome) [direct assay: PMID 16936141]